Reaction: L-threonine (MNXM142) [side 1] + Na(+) (MNXM27) [side 1] + L-arginine (MNXM739527) [side 2] = L-threonine (MNXM142) [side 2] + Na(+) (MNXM27) [side 2] + L-arginine (MNXM739527) [side 1]
Mass and charge balanced. Transport between compartments.

The same reaction in each source database:
- BiGG: Sodium [cytosol] + L-Threonine [cytosol] + L-Arginine [extracellular] = L-Arginine [cytosol] + Sodium [extracellular] + L-Threonine [extracellular]
- VMH: Sodium [extracellular] + L-threonine [extracellular] + L-arginine [cytosol] => Sodium [cytosol] + L-threonine [cytosol] + L-arginine [extracellular]

Names: Y+LAT2 Utilized transport

Source identifiers: BiGG r1978, VMH r1978
MetaNetX MNXR105889
